SynGO synapse annotation of Cacng8
Organism: Mus musculus
Type: Gene Ontology causal activity model
Rationale: TARP γ-8 regulates the number of synaptic and extrasynaptic AMPA receptors in dendrites and spines. Fig. 4: "In γ-8-KO mice, AMPA receptors were significantly reduced to half the level of control mice" Western blot analysis of PSD fractions from WT and KO hippocampal tissue showed a significant reduction in AMPAR protein in all KO fractions compared to WT (pan AMPAR anitbody, Fig. 4D-E). GluA2 and PSD95 protein levels were unchanged. Also showed validation of KO by Southern blot and immunoblot analysis. Fig. 5. "Marked decrease of AMPA receptor immunofluorescence in γ-8-knockout (KO) hippocampus" Decrease in AMPARs in the dendritic layers of CA1, CA3, and dentate gyrus (Fig. 5G-L). No difference were observed for NR1 or vGlut1 (Fig. 5C-F). "Severe deficits of surface AMPA receptors on spines and dendrites, but not somata, in γ-8-KO CA1 pyramidal cells" Fig. 6: Post-embedding immunogold labeling using a pan-AMPAR antibody that binds to extracellular epitopes on the receptor. Synaptic AMPARs at axo-spinous asymmetrical synapses in the CA1 and CA3 stratum radiatum were significantly reduced in γ-8 KO compared to WT (Fig. 6A-B, G, I) Fig 7: Pre-embedding silver-enhanced immunogold with a GluR1-antibody that recognizes intracellular epitopes was used to asses changes in extrasynaptic and intracellular AMPARs. Extrasynaptic GluA1 labeling in spines and dendritic shafts of pyramidal cells from γ-8-KO mice was significantly reduced compared to controls (37% and 36%, respectively, Fig. 7J). 22/2/2018 Pim - "Therefore, in CA1 pyramidal cells of γ-8-KO mice, extrasynaptic GluRα1 labeling in spines and dendrites are reduced severely and similarly to synaptic AMPA receptors (Fig. 6G).". Experimental description: From "Materials and Methods" The TARP γ-8-deficient mouse was produced by homologous recombination using a new ES cell line RENKA, which we developed from the C57BL / 6N strain....
Gene products: Cacng8

Annotated activities:
1. activity of Cacng8 [electron microscopy, knockout: PMID 17074043]
   part of: regulation of postsynaptic membrane neurotransmitter receptor levels (occurs in glutamatergic synapse (part of hippocampal formation)) [PMID 17074043]

2. activity of Cacng8 [electron microscopy, knockout: PMID 17074043]
   part of: regulation of postsynaptic membrane neurotransmitter receptor levels (occurs in Schaffer collateral - CA1 synapse) [PMID 17074043]